MNXR176577: RXN-13043.c

Reaction: NADH + (1S,4S)-bornane-2,5-dione + H(+) + O2 = (1R,4R)-5-oxo-1,2-campholide + NAD(+) + H2O
Mass and charge balanced.
Compounds:
- NADH (MNXM10; chebi:57945), C21H27N7O14P2, charge -2, SMILES NC(=O)C1=CN([C@@H]2O[C@H](COP(=O)([O-])OP(=O)([O-])OC[C@H]3O[C@@H](N4C=NC5=C4N=CN=C5N)[C@H](O)[C@@H]3O)[C@@H](O)[C@H]2O)C=CC1
- (1S,4S)-bornane-2,5-dione (MNXM1363757; chebi:36776), C10H14O2, charge 0, SMILES CC1(C)[C@@H]2CC(=O)[C@@]1(C)CC2=O
- H(+) (MNXM1; mnx:PROTON), H, charge 1, SMILES [H+]
- O2 (MNXM735438; chebi:15379), O2, charge 0, SMILES O=O
- (1R,4R)-5-oxo-1,2-campholide (MNXM1371518; chebi:18130), C10H14O3, charge 0, SMILES CC1(C)[C@H]2CC(=O)O[C@]1(C)CC2=O
- NAD(+) (MNXM8; chebi:57540), C21H26N7O14P2, charge -1, SMILES NC(=O)C1=CC=C[N+]([C@@H]2O[C@H](COP(=O)([O-])OP(=O)([O-])OC[C@H]3O[C@@H](N4C=NC5=C4N=CN=C5N)[C@H](O)[C@@H]3O)[C@@H](O)[C@H]2O)=C1
- H2O (WATER; mnx:WATER), H2O, charge 0, SMILES [H]O[H]
EC numbers: 1.14.13.-

The same reaction in each source database:
- ModelSEED rxn23343 (RXN-13043.c): NADH + O2 + H+ + 3,6-diketocamphane = H2O + NAD + 5-Oxo-1,2-campholide
